(+)-6-exo-Hydroxycamphor <=> Bornane-2,6-dione
KEGG reaction R13095

Equation:
(+)-6-exo-Hydroxycamphor <=> Bornane-2,6-dione

Compounds:
Bornane-2,6-dione (C20320, C10H14O2)
(+)-6-exo-Hydroxycamphor (C20322, C10H16O2)

Substrate-product pairs:
Bornane-2,6-dione / (+)-6-exo-Hydroxycamphor (RC00127)

Pathways:
Pinene, camphor and geraniol degradation (map00907)

Comment:
enzyme not yet characterized
